Histidine Metabolism in Escherichia coli W
Subsystem of iWFL_1372, a genome-scale metabolic model of Escherichia coli W. It holds 10 reactions and 9 genes.

1. Phosphoribosylpyrophosphate synthetase, EC 2.7.6.1
   ATP + Alpha-D-Ribose 5-phosphate <-> AMP + H+ + 5-Phospho-alpha-D-ribose 1-diphosphate  (cytosol)
   Genes: prs

2. ATP phosphoribosyltransferase, EC 2.4.2.17
   ATP + 5-Phospho-alpha-D-ribose 1-diphosphate -> Diphosphate + 1-(5-Phosphoribosyl)-ATP  (cytosol)
   Genes: hisG

3. Phosphoribosyl-ATP pyrophosphatase, EC 3.6.1.31
   H2O + 1-(5-Phosphoribosyl)-ATP -> H+ + Diphosphate + 1-(5-Phosphoribosyl)-AMP  (cytosol)
   Genes: hisI

4. Phosphoribosyl-AMP cyclohydrolase, EC 3.5.4.19
   H2O + 1-(5-Phosphoribosyl)-AMP -> 1-(5-Phosphoribosyl)-5-[(5-phosphoribosylamino)methylideneamino]imidazole-4-carboxamide  (cytosol)
   Genes: hisI

5. 1-(5-phosphoribosyl)-5-[(5-phosphoribosylamino)methylideneamino)imidazole-4-carboxamide isomerase, EC 5.3.1.16
   1-(5-Phosphoribosyl)-5-[(5-phosphoribosylamino)methylideneamino]imidazole-4-carboxamide <-> 5-[(5-phospho-1-deoxyribulos-1-ylamino)methylideneamino]-1-(5-phosphoribosyl)imidazole-4-carboxamide  (cytosol)
   Genes: hisA

6. Imidazole-glycerol-3-phosphate synthase, EC 4.1.3.-, 2.4.2.-
   L-Glutamine + 5-[(5-phospho-1-deoxyribulos-1-ylamino)methylideneamino]-1-(5-phosphoribosyl)imidazole-4-carboxamide -> 5-Amino-1-(5-Phospho-D-ribosyl)imidazole-4-carboxamide + D-erythro-1-(Imidazol-4-yl)glycerol 3-phosphate + L-Glutamate + H+  (cytosol)
   Genes: hisH and hisF

7. Imidazoleglycerol-phosphate dehydratase, EC 4.2.1.19
   D-erythro-1-(Imidazol-4-yl)glycerol 3-phosphate -> H2O + 3-(Imidazol-4-yl)-2-oxopropyl phosphate  (cytosol)
   Genes: hisB

8. Histidinol-phosphate transaminase, EC 2.6.1.9
   L-Glutamate + 3-(Imidazol-4-yl)-2-oxopropyl phosphate -> 2-Oxoglutarate + L-Histidinol phosphate  (cytosol)
   Genes: hisC

9. Histidinol-phosphatase, EC 3.1.3.15
   H2O + L-Histidinol phosphate -> L-Histidinol + Phosphate  (cytosol)
   Genes: hisB

10. Histidinol dehydrogenase, EC 1.1.1.23
   H2O + L-Histidinol + 2 Nicotinamide adenine dinucleotide -> 3 H+ + L-Histidine + 2 Nicotinamide adenine dinucleotide - reduced  (cytosol)
   Genes: hisD